A biochemical reaction

Equation:
ATP + Ferulate + CoA <=> AMP + Diphosphate + Feruloyl-CoA

Compounds:
* ATP (C00002, C10H16N5O13P3)
* CoA (C00010, C21H36N7O16P3S)
* Diphosphate (C00013, H4P2O7)
* AMP (C00020, C10H14N5O7P)
* Feruloyl-CoA (C00406, C31H44N7O19P3S)
* Ferulate (C01494, C10H10O4)

Substrate-product pairs:
* CoA / Feruloyl-CoA (RC00004)
* Feruloyl-CoA / Ferulate (RC00131)

Pathways:
* Phenylpropanoid biosynthesis (map00940)
* Metabolic pathways (map01100)
* Biosynthesis of secondary metabolites (map01110)

This reaction is ferulate:CoA ligase (AMP-forming).
KEGG reaction R02194

Enzymes:
* 4-coumarate---CoA ligase (EC 6.2.1.12)

Orthologs:
* 4-coumarate--CoA ligase (K01904): Arabidopsis 4CL1, ACOS5, 4CL3, 4CL5, 4CL2, AT4G05160, AT4G19010, AT5G63380

Cross-references:
* RHEA: 36254
